GAST
Type: protein
Organism: Homo sapiens
Identifier: P01350
Protein name: Gastrin

Targets:
GAST up-regulates CCKBR by binding. PMID 10368033
GAST increases the expression of EGR1 by transcriptional regulation (indirect). PMID 22228178
GAST increases the expression of SLC4A2 by transcriptional regulation (indirect). PMID 22228178